Causal activity model. Organism: Danio rerio.

1. activity of sap130a [mutant phenotype: PMID 37711853]
   is causally upstream of or within heart development [mutant phenotype: PMID 37711853]
2. activity of sin3ab [mutant phenotype: PMID 37711853]
   is causally upstream of or within heart development [mutant phenotype: PMID 37711853]
3. activity of hdac1 [genetic interaction: PMID 37711853]
   is causally upstream of or within heart development [genetic interaction: PMID 37711853]

Gene products: hdac1, sap130a, sin3ab

Model: heart development enabled by sap130 hdac1 sin3ab (D. rerio)